Curated chemical-gene interactions, Comparative Toxicogenomics Database
Organism: organism not stated

The compound results in decreased activity of protein:
- TOP1 (PMID 21710981)

Compound: rebeccamycin (MeSH C053339)
